Data on one enzyme class from the literature (BRENDA) (part 1 of 3)
Natural substrates and products in Bos taurus: cholesterol + 6 reduced adrenodoxin + 3 O2 -> pregnenolone + 4-methylpentanal + 6 oxidized adrenodoxin + 4 H2O (first step in biosynthesis of all steroid hormones) [Hanukoglu 1980, Wang 1976, Hume 1984, Shikita 1973a, Dhariwal 1989, Lambeth 1985, Nagahisa 1985, Kashiwagi 1980]; cholesterol + 6 reduced adrenodoxin + 3 O2 -> pregnenolone + 4-methylpentanal + 6 oxidized adrenodoxin + 4 H2O [Sheets 1983b]; cholesterol + 6 reduced adrenodoxin + 3 O2 -> pregnenolone + 4-methylpentanal + 6 oxidized adrenodoxin + 4 H2O (first step in biosynthesis of all steroid hormones; product: isocaproic aldehyde additional product) [Warne 1983]; cholesterol + 6 reduced adrenodoxin + 3 O2 -> pregnenolone + 4-methylpentanal + 6 oxidized adrenodoxin + 4 H2O (first step in biosynthesis of all steroid hormones; product: isocapraldehyde additional product) [Miao 1995]; cholesterol + 6 reduced adrenodoxin + 3 O2 -> pregnenolone + 4-methylpentanal + 6 oxidized adrenodoxin + 4 H2O (product: precursor of all steroid hormones) [Schwarz 1996, Lepesheva 2000, Tsujita 1993, Usanov 2002]; cholesterol + 6 reduced adrenodoxin + 3 O2 -> pregnenolone + 4-methylpentanal + 6 oxidized adrenodoxin + 4 H2O (product: isocapraldehyde additional product) [Ahmed 2000]; cholesterol + reduced ferredoxin + O2 -> pregnenolone + 4-methylpentanal + oxidized ferredoxin (metabolic regulation of enzyme expression, overview) [Rekawiecki 2005]; cholesterol + reduced adrenal ferredoxin + O2 -> pregnenolone + 4-methylpentanal + oxidized adrenal ferredoxin [Chiu 2008]; the enzyme is important in steroidogenesis, regulatory mechanism, overview [Chiu 2008]; (20R,22R)-20,22-dihydroxy-cholesterol + 2 reduced adrenodoxin + O2 -> pregnenolone + 4-methylpentanal + 2 oxidized adrenodoxin + 2 H2O [Mast 2011]; (22R)-22-hydroxycholesterol + 2 reduced adrenodoxin + O2 -> (20R,22R)-20,22-dihydroxycholesterol + 2 oxidized adrenodoxin + H2O [Mast 2011]; cholesterol + 2 reduced adrenodoxin + O2 -> (22R)-22-hydroxycholesterol + 2 oxidized adrenodoxin + H2O [Mast 2011]; cholesterol + 6 reduced adrenodoxin + 3 O2 -> pregnenolone + 4-methylpentanal + 6 oxidized adrenodoxin + 4 H2O (overall reaction) [Mast 2011]
Substrates and products in Bos taurus: cholesterol + reduced adrenodoxin + O2 -> pregnenolone + 4-methylpentanal + oxidized adrenodoxin + H2O [Hanukoglu 1980, Hanukoglu 1981a, Hanukoglu 1981b, Wang 1976, Takemori 1975, Dhariwal 1989, Kashiwagi 1980, Sheets 1983a, Warne 1983, Shikita 1973b, Miao 1995, Schwarz 1996, Lepesheva 2000, Ahmed 2000, Tsujita 1993, Usanov 2002, Nguyen 2009, Spivak 2009, Tuckey 2008b]; cholesterol + reduced adrenodoxin + O2 + H+ <=> pregnenolone + 4-methylpentanal + oxidized adrenodoxin + H2O [Hanukoglu 1980, Hanukoglu 1981a]; suggested shuttle mechanism in which adrenodoxin transfers electrons between adrenodoxin reductase and cytochrome P-450. No ternary adrenodoxin-adrenodoxin reductase-P-450 complex [Hanukoglu 1980, Hanukoglu 1981a, Hanukoglu 1981b, Lambeth 1985]; reduction of adrenodoxin must be rate-limiting step [Hanukoglu 1980]; dissociation of oxidized adrenodoxin from P-450scc must be a potential rate-limiting factor [Hanukoglu 1981a, Hanukoglu 1981b]; cholesterol side chain cleavage activity is dependent on free reduced adrenodoxin [Hanukoglu 1981b]; cholesterol + reduced adrenodoxin + O2 -> pregnenolone + 4-methylpentanal + oxidized adrenodoxin + H2O (20- or 22-hydroxycholesterol and 20,22-dehydroxycholesterol are putative intermediates) [Nakajin 1979]; one-enzyme-three-step hypothesis [Nakajin 1979]; cholesterol + reduced adrenodoxin + O2 -> pregnenolone + 4-methylpentanal + oxidized adrenodoxin + H2O (stable intermediates: 22-hydroxycholesterol and 20,22-dihydroxycholesterol) [Hume 1984]; 20alpha-hydroxycholesterol + reduced adrenodoxin + O2 -> pregnenolone + 4-methylpentanal + oxidized adrenodoxin + H2O [Shikita 1973a, Headlam 2002]; cholesterol + reduced adrenodoxin + O2 -> pregnenolone + 4-methylpentanal + oxidized adrenodoxin + H2O (without demonstrable accumulation of putative intermediates 20alpha-hydroxycholesterol and 20alpha,22-dehydroxycholesterol) [Shikita 1973a]; transfer of cholesterol to cytochrome P-450scc is rate-limiting [Dhariwal 1989]; cholesterol + reduced adrenodoxin + O2 -> pregnenolone + 4-methylpentanal + oxidized adrenodoxin + H2O (intermediates (22R)-22-hydroxycholesterol and (20R,22R)-20,22-dihydroxycholesterol from hydroxylation) [Lambeth 1985, Sheets 1983b]; cholesterol + reduced adrenodoxin + O2 -> pregnenolone + 4-methylpentanal + oxidized adrenodoxin + H2O (regioselective and stereospecific transformation) [Lambeth 1985]; cholesterol + reduced adrenodoxin + O2 -> pregnenolone + 4-methylpentanal + oxidized adrenodoxin + H2O (intermediates 22R-hydroxycholesterol and 20alpha,22R-dihydroxycholesterol from hydroxylation) [Lambeth 1985]
Substrates and products in Bos taurus: electron shuttle between flavoprotein and cytochrome, biphasic reduction kinetics, rapid association of cytochrome and adrenodoxin, slower intracomplex electron transfer from iron-sulfur center of adrenodoxin to heme of cytochrome P-450scc [Lambeth 1985]; cholesterol + reduced adrenodoxin + O2 -> pregnenolone + 4-methylpentanal + oxidized adrenodoxin + H2O (product: isocaproaldehyde produced besides) [Nagahisa 1985]; cholesterol + reduced adrenodoxin + O2 -> pregnenolone + 4-methylpentanal + oxidized adrenodoxin + H2O (hydroxylation of cholesterol at C-22, then C-20, followed by oxidative scission of the glycol to get pregnenolone) [Sheets 1983b]; only a single active site of enzyme [Sheets 1983b]; cholesterol sulfate + reduced adrenodoxin + O2 -> pregnenolone sulfate + 17-hydroxy-pregnenolone + dehydroisoandrosterone sulfate + oxidized adrenodoxin + H2O [Warne 1983]; (20S)-22-thiacholesterol + reduced adrenodoxin + O2 -> (20S,22R)-22-thiacholesterol S-oxide + (20S,22S)-22-thiacholesterol S-oxide (product: (22R)-sulfoxide preferentially formed by a factor of 4.2 to 1 over (22S)-sulfoxide) [Miao 1995]; 3 high regioselective and stereospecific oxidation steps at the same heme active site [Miao 1995]; 21 amino-acid residues from Pro-8 to Arg-28 in the amino-terminus are located in or near the cholesterol-binding site, this site is in a quite different region from the adreno-ferredoxin binding site Pro374 to Iso-389 [Tsujita 1993]; 2 interaction processes with 2 different sensitivities to ionic strength [Usanov 2002]; 20alpha, 22(R)-dihydroxycholesterol + reduced adrenodoxin + O2 -> ? + oxidized adrenodoxin + H2O [Headlam 2002]; 22(R)-hydroxycholesterol + reduced adrenodoxin + O2 -> ? + oxidized adrenodoxin + H2O [Headlam 2002]; cholesterol + reduced adrenodoxin + O2 -> ? + oxidized adrenodoxin + H2O [Headlam 2002]; 22(R)-hydroxycholesterol + reduced adrenodoxin + O2 -> pregnenolone + oxidized adrenodoxin + H2O [Nazarov 2003]; cholesterol + reduced ferredoxin + O2 -> pregnenolone + 4-methylpentanal + oxidized ferredoxin [Rekawiecki 2005]; 17,20-dihydroxyvitamin D2 + reduced adrenodoxin + O2 -> 17,20,24-trihydroxyvitamin D2 + oxidized adrenodoxin + O2 (is slowly metabolized) [Nguyen 2009]; 20-hydroxyvitamin D2 + reduced adrenodoxin + O2 -> 17,20,24-trihydroxyvitamin D2 + oxidized adrenodoxin + O2 (is a better substrate than vitamin D2 itself) [Nguyen 2009]; vitamin D2 + reduced adrenodoxin + O2 -> 17,20,24-trihydroxyvitamin D2 + oxidized adrenodoxin + H2O (P450scc catalyzes three sequential hydroxylations of D2 producing 20-hydroxyvitamin D2, 17,20-dihydroxyvitamin D2, and 17,20,24-trihydroxyvitamin D2, which dissociate from the active site of P450scc and accumulate in the reaction mixture) [Nguyen 2009]
Substrates and products in Bos taurus: 20,23-dihydroxyvitamin D3 + reduced adrenodoxin + O2 -> 17alpha,20,23-trihydroxyvitamin D3 + oxidized adrenodoxin + H2O [Tuckey 2008a]; 20-hydroxyvitamin D3 + reduced adrenodoxin + O2 -> 20,23-dihydroxyvitamin D3 + 17alpha,20,23-trihydroxyvitamin D3 + oxidized adrenodoxin + H2O [Tuckey 2008a]; vitamin D3 + reduced adrenodoxin + O2 -> 20-hydroxyvitamin D3 + oxidized adrenodoxin + H2O (product: when incubated in 0.45% cyclodextrin, 20-hydroxyvitamin D3 is the major product of vitamin D3 metabolism by P450scc. The second major product is 20,23-dihydroxyvitamin D3. Major products dissociate from the P450scc active site and accumulate at a concentration well above the P450scc concentration) [Tuckey 2008a]; 20,23-dihydroxyvitamin D3 + reduced adrenodoxin + O2 -> 17,20,23-trihydroxyvitamin D3 + oxidized adrenodoxin + H2O [Tuckey 2008b]; 20-hydroxyvitamin D3 + reduced adrenodoxin + O2 -> 20,23-dihydroxyvitamin D3 + oxidized adrenodoxin + H2O [Tuckey 2008b]; vitamin D3 + reduced adrenodoxin + O2 -> 20-hydroxyvitamin D3 + oxidized adrenodoxin + H2O (is hydroxylated with lower efficiency than cholesterol) [Tuckey 2008b]; (22R)-22-hydroxycholesterol + 2 reduced adrenodoxin + O2 -> (20R,22R)-20,22-dihydroxycholesterol + 2 oxidized adrenodoxin + H2O (product binding structure analysis, detailed overview) [Mast 2011]
Cofactors in Bos taurus: adrenodoxin (transports electrons from adrenodoxin reductase to cytochrome P-450 by shuttling) [Hanukoglu 1980, Hanukoglu 1981a, Hanukoglu 1981b]; NADPH (NADPH-linked adrenodoxin reductase) [Hanukoglu 1980, Hanukoglu 1981a, Hanukoglu 1981b, Hume 1984, Takemori 1975, Lambeth 1985, Kashiwagi 1980, Warne 1983, Miao 1995, Schwarz 1996, Lepesheva 2000, Tsujita 1993]; heme [Hanukoglu 1981a, Lambeth 1985, Nagahisa 1985, Miao 1995, Schwarz 1996, Lepesheva 2000, Ahmed 2000]; adrenodoxin [Wang 1976, Nakajin 1979, Hume 1984, Shikita 1973a, Takemori 1975, Lambeth 1985, Kashiwagi 1980, Sheets 1983a, Warne 1983, Shikita 1973b, Miao 1995, Schwarz 1996, Lepesheva 2000, Ahmed 2000, Tsujita 1993, Nguyen 2009, Tuckey 2008a, Tuckey 2008b, Mast 2011]; heme (low heme content) [Wang 1976]; NADPH [Wang 1976, Nakajin 1979, Shikita 1973a, Dhariwal 1989, Nagahisa 1985, Sheets 1983a, Sheets 1983b, Shikita 1973b, Ahmed 2000, Usanov 2002]; heme (haemoprotein) [Hume 1984]; heme (8 heme groups per molecule P-450) [Shikita 1973a]; adrenodoxin (required) [Dhariwal 1989]; heme (0.78 heme group/unit of 48000 Da P-450, 1 mol of iron/44000 g) [Kashiwagi 1980]; adrenodoxin (promotes cholesterol binding) [Sheets 1983b]; heme (3 mixed function oxidation cycles at the single heme center) [Sheets 1983b]; heme (8 molecules of meme per molecule of enzyme) [Shikita 1973b]; heme (hemeprotein) [Tsujita 1993]; heme (content of 18.9 nmol/mg protein) [Tsujita 1993]; adrenodoxin (electron shuttle) [Usanov 2002]; cytochrome P450 [Nazarov 2003, Chiu 2008, Mast 2011]; Ferredoxin [Rekawiecki 2005]; reduced adrenal ferredoxin [Chiu 2008]; heme (site of catalysis) [Mast 2011]
Metals and ions in Bos taurus: Ca2+ (very little) [Hanukoglu 1981a]; Mg2+ [Hanukoglu 1981a]; Kd for adrenodoxin increases with increase of ions from NaCl, binding of adrenodoxin to P-450scc is more sensitive to changes in metal ion concentration than cholesterol binding, high salt concentrations cause fall-off in activity [Hanukoglu 1981a]; Ca2+ (ineffective activator) [Hanukoglu 1981b]; Ca2+ (particulary but also other metal ions modulate adrenodoxin binding to adrenodoxin reductase and P-450, therefore activation of cholesterol side chain cleavage and adrenodoxin reduction) [Hanukoglu 1981b]; Mg2+ (increased MgCl2 concentrations continue to increase side chain cleavage activity even after all adrenodoxin is reduced) [Hanukoglu 1981b]; increase of side chain cleavage activity from 50 to 100 mM NaCl, higher concentrations cause a decrease, total loss at 300 mM [Hanukoglu 1981b]; Ca2+ (increased rate of association of cholesterol to partially purified cytochrome P-450scc) [Hume 1984]; several cations and anions promote the dissociation of adrenodoxin-cytochrome P-450scc complex, decreasing order: K+, Cs+, Rb+, Na+, Li+ and SCN-, Br-, Cl-, respectively. The order for dissotiation of adrenodoxin-adrenodoxin reductase complex: Rb+, Cs+, K+, Li+, Na+ [Lambeth 1985]; Fe2+ (cytochrome P450 enzyme) [Chiu 2008]
Activators (+) in Bos taurus: Phospholipid (cholesterol gains access to the cytochrome within micelles) [Hanukoglu 1981a]; Tween 20 (small stabilizing and binding activating effect on ternary complex of adrenodoxin-cholesterol-P-450scc) [Hanukoglu 1981a]; Phospholipid (inclusion of P-450 into vesicles) [Hanukoglu 1981b]; Brij (56, 76 and 96) [Nakajin 1979]; Emulgen (911 and 913) [Nakajin 1979]; Triton X-100 (effect onto P-450 itself suggested) [Nakajin 1979]; Tween 20 [Nakajin 1979]; glycerol (5-20% concentration, 20-50% increase of enzyme activity) [Shikita 1973a]; Lipid (from adrenal mitochondria accelerates activity) [Shikita 1973a]; cardiolipin (affinity of P-450scc for cholesterol is increased) [Dhariwal 1989]; fatty acid (C18, natural detergents in DMPC vesicles, stimulation similar to octyl glucoside) [Dhariwal 1989]; octyl glucoside (high concentrations of this detergent cause 50% stimulation of cholesterol side-chain-cleavage in large unilamellar vesicles at low cholesterol concentration, 0.01 mM increase the proportion of P-450 bound by cholesterol) [Dhariwal 1989]; Phospholipid (P-450scc reconstituted in vesicles, cholate-solubilized for small unilamellar dioleoylphosphatidylcholine vesicles, non-ionic detergent n-octyl glucoside used for large ones) [Dhariwal 1989]; activator of cholesterol side-chain cleavage isolated from the cytosol of bovine adrenal cortex [Warne 1983]; enzymatic activity is greatest at low ionic strength with a number of different ions [Shikita 1973b]; 1,2-di-(2'-hexyl-decanoyl)-sn-glycero-3-phosphocholine (alpha-branched phosphatidylcholine, inclusion in vesicle-reconstituted system, partially in connection with the nonactivator lipids dimyristoyl-/dioleoyl-phosphatidylcholine, efficiency close to cardiolipin) [Schwarz 1996]; 1,2-di-(2'-octyl-dodecanoyl)-sn-glycero-phosphocholine (alpha-branched phosphatidylcholine, inclusion in vesicle-reconstituted system, partially in connection with the nonactivator lipids dimyristoyl-/dioleoyl-phosphatidylcholine, efficiency close to cardiolipin) [Schwarz 1996]; cardiolipin (most potent and effective activator lipid, binds to enzyme and enhances the binding of cholesterol) [Schwarz 1996]; head and fatty acid groups have large effects on stimulation of activity, head group appears as major determinant of the lipid interaction with the P-450scc, 1-2 and 3-4 molecules of cardiolipin and the branched phosphatidylcholines, respectively, bind highly specific to P-450scc at an effector site distant from cholesterol binding site with a resultant stabilization of an optimal cholesterol-binding conformation of P-450scc [Schwarz 1996]
Activators (+) in Bos taurus: luteinizing hormone, progesterone, and prostaglandin E2 induce enzyme expression in luteal cells [Rekawiecki 2005]; vitamin D3 and cholesterol are metabolized with comparable efficiencies in cyclodextrin, but the Km for both show a strong dependence on the cyclodextrin concentration, decreasing with decreasing cyclodextrin [Tuckey 2008b]
Inhibitors (-) in Bos taurus: adrenodoxin (oxidized form, high affinity to P-450scc, inhibits side chain cleavage by competition with reduced form) [Hanukoglu 1980, Hanukoglu 1981b]; Ca2+ (inhibits side chain cleavage activity optimally activated by 100 mM NaCl) [Hanukoglu 1981a]; Ca2+ (CaCl2 inhibits side chain cleavage activity at 100 mM NaCl, 50% inhibition with 0.07 mM in Tween 20 and 0.03 mM for vesicle-incorporated, Ca2+ does not affect binding of either cholesterol of oxidized adrenodoxin to P-450scc) [Hanukoglu 1981b]; phosphatidyl choline [Wang 1976]; phosphatidyl ethanolamine [Wang 1976]; (22R)-22-Aminocholesterol (completely inhibited by 0.001 mM, affinity toward the P-450scc almost 3fold greater than that for the (22S) form, competitive versus cholesterol, no substrate for P-450) [Nagahisa 1985]; (22S)-22-Aminocholesterol (not inhibited below 0.001 mM, competitive versus cholesterol, no substrate for P-450) [Nagahisa 1985]; (20R,S)-20-amino-5-pregnen-3beta-ol (20-amine derivative, amine is attached closer to the D-ring than in the 22-amine, very weak inhibitor, 0.1 mM causes less than 20% inhibition) [Sheets 1983a]; 17beta-amino-5-androsten-3beta-ol (17-amine derivative, amine is attached closer to the D-ring than in the 22-amine, very weak inhibitor, 0.1 mM causes less than 20% inhibition) [Sheets 1983a]; 22-Amino-23,24-bisnor-5-cholen-3beta-ol (22-amine derivative, same steroid ring structure as cholesterol, competitive inhibitor with respect to cholesterol, 50% reversible inhibition at 0.0001 mM, reversible cooperative binding) [Sheets 1983a]; 22-amino-23,24-bisnor-5alpha-cholen-3beta-ol (50% inhibition at 0.003 mM) [Sheets 1983a, Sheets 1983b]; 23-Amino-24-nor-5-cholen-3beta-ol (23-amine derivative, same steroid ring structure as cholesterol, competitive inhibitor with respect to cholesterol, 50% inhibition at 0.0001 mM, reversible cooperative binding) [Sheets 1983a]; 24-Amino-5-cholen-3beta-ol (24-amine derivative, amine attached in greater distance from steroid ring, same steroid ring structure as cholesterol, causes a progressive decrease in inhibitory potency, 50% inhibition at 0.0023 mM, reversible noncooperative binding) [Sheets 1983a]; 25-Amino-26,27-bisnor-5-cholesten-3beta-ol (25-amine derivative, amine attached in greater distance from steroid ring, causes a progressive decrease in inhibitory potency, 50% inhibition at more than 0.1 mM) [Sheets 1983a]; cholesterol analogues have shortened side chain and primary amine group, tested in presence of 0.07 mM cholesterol; steroid ring is suggested to bind to the substrate site on the enzyme and the amine is coordinated to the heme iron [Sheets 1983a]
Inhibitors (-) in Bos taurus: 22-Amino-23,24-bisnor-5-cholen-3beta-ol (22-amine derivative, same steroid ring structure as cholesterol, competitive inhibitor with respect to cholesterol, 50% reversible inhibition at 0.0001 mM, reversible cooperative binding; dual interaction: binding of steroid ring to cholesterol site and bonding of the amine to the heme iron. need not be metabolically activated in order to inhibit the enzyme, not metobolized to pregnenolone. 60% competitive inhibition at 0.00015 mM) [Sheets 1983b]; 23,24-bisnor-5-cholene-3beta,22-diol (competitive inhibitor, 40% inhibition at 0.01 mM, 50% at 0.015 mM, resembles the intermediate 22-hydroxycholesterol but acts as an inhibitor rather than serving as a substrate) [Sheets 1983b]; amine binding to heme is important for tight inhibitor potency rather than the 5-androstene ring, 23,24-bisnor-5-cholen-3beta-ol-22-carboxamide is ineffective as inhibitor, side chain carbons 23-27 may play some role in positioning the substrate for hydroxylation; cholesterol analogues have shortened side chain and primary amine group, tested in presence of 0.07 mM cholesterol [Sheets 1983b]; cholesterol (inhibition above 0.003 mM, mitochondrial) [Warne 1983]; Cholesterol sulfate (inhibition above 0.005 mM, mitochondrial) [Warne 1983]; no substrate inhibition with cytosolic enzyme, inhibitor of cholesterol-side-chain cleavage isolated from the cytosol of bovine adrenal cortex [Warne 1983]; (20S)-22-thiacholesterol (competitive inhibitor, is converted enzymatically to a more potent inhibitor, the (22S) and (22R) sulfoxides, inhibition by approximately 75% at 0.001 mM, no inactivation in absence of NADPH and O2) [Miao 1995]; (20S,22R)-22-thiacholesterol S-oxide (competitive versus cholesterol, binds 10times more tightly than (22S) diastereomer, 25% and 44% inhibition at 0.00005 mM and 0.0001 mM, respectively, complete inhibition at 0.001 mM, no substrate for P-450) [Miao 1995]; (20S,22S)-22-thiacholesterol S-oxide (competitive versus cholesterol, no substrate for P-450) [Miao 1995]; mechanism-based inhibition, no inhibition with (20R)-22-thiacholesterol at 0.001 mM, inhibition by occupying the cholesterol binding pocket [Miao 1995]; inhibitors bind to substrate-heme complex, longer chain compounds possess inhibitory activity, phenyl ethyl compounds not [Ahmed 2000]; methoxychlor (pesticide of DDT, suicide inhibitor, competitive to cholesterol, substantial irreversible loss of activity, 5% inhibition within 5 min at 0.2 mM, decrease is suppressed by the presence of cholesterol) [Tsujita 1993]
Inhibitors (-) in Bos taurus: inactivation different in absence and presence of cholesterol, protective effect of cholesterol as well as 20alpha-hydroxycholesterol and deoxycorticosterone against inactivation by methoxychlor [Tsujita 1993]; glycerol (substrate cholesterol, 50% inhibition at 25% glycerol, substrate 22(R)-hydroxycholesterol, 50% inhibition at 44% glycerol, substrate 20alpha-hydroxycholesterol, 50% inhibition at 48% glycerol, substrate 20alpha, 22(R)-dihydroxycholesterol, 50% inhibition at 51% glycerol) [Headlam 2002]; S-nitroso-N-acetylpenicillamine inhibits enzyme transcription and translation in luteal cells [Rekawiecki 2005]; 17,20-dihydroxyvitamin D2 (competitive inhibitor) [Nguyen 2009]
KM in Bos taurus: 0.0004 mM for reduced adrenodoxin (free) [Hanukoglu 1980]; 0.00056 mM for reduced adrenodoxin (+/-0.00004, complex between adrenodoxin and adrenodoxin reductase) [Hanukoglu 1980]; 0.0012 mM for reduced adrenodoxin [Hanukoglu 1981a]; 0.39 mM for cholesterol [Hanukoglu 1981a]; 0.012 mM for 20alpha-hydroxycholesterol [Shikita 1973a]; 0.19 mM for cholesterol [Shikita 1973a]; 0.002 mM for cholesterol (low concentration, both vesicle types) [Dhariwal 1989]; 0.3 mM for cholesterol (large unilamellar vesicles, second type of reaction) [Dhariwal 1989]; 0.0003 mM for Cholesterol sulfate (mitochondrial) [Warne 1983]; 0.0005 mM for cholesterol (mitochondrial) [Warne 1983]; 0.0165 mM for cholesterol (cytosolic) [Warne 1983]; 0.0232 mM for Cholesterol sulfate (cytosolic) [Warne 1983]; 0.164 mM for cholesterol [Tsujita 1993]; 0.0091 mM for cholesterol (in 0.45% cyclodextrin) [Nguyen 2009]; 0.012 mM for 20-hydroxyvitamin D2 (in 0.45% cyclodextrin) [Nguyen 2009]; 0.0175 mM for vitamin D2 (in 0.45% cyclodextrin) [Nguyen 2009]; 0.0181 mM for 17,20-dihydroxyvitamin D2 (in 0.45% cyclodextrin) [Nguyen 2009]; 0.0091 mM for cholesterol (in the presence of 0.45% cyclodextrin) [Tuckey 2008b]; 0.0296 mM for vitamin D3 (in the presence of 0.45% cyclodextrin) [Tuckey 2008b]; 0.067 mM for 20-hydroxyvitamin D3 (in the presence of 0.45% cyclodextrin) [Tuckey 2008b]; 1.18 mM for cholesterol (in the presence of 4.5% cyclodextrin) [Tuckey 2008b]; 3.67 mM for vitamin D3 (in the presence of 4.5% cyclodextrin) [Tuckey 2008b]
kcat in Bos taurus: for small unilamellar vesicles 5fold lower [Dhariwal 1989]; 0.417-0.5 s-1 for cholesterol (by large unilamellar vesicles) [Dhariwal 1989]; 0.05 s-1 for cholesterol [Nagahisa 1985, Miao 1995]; in 0.45% cyclodextrin, the kcat of cholesterol is 6.1 mol/min/mol P450scc, the kcat of vitamin D2 is 2.28 mol/min/mol P450scc, the kcat of 20-hydroxyvitamin D2 is 2.47 mol/min/mol P450scc and the kcat of 17,20-dihydroxyvitamin D2 is 0.33 mol/min/mol P450scc. In phosphatidylcholine vesicles, the kcat of cholesterol is 46 mol/min/mol P450scc, the kcat of vitamin D2 is 5.62 mol/min/mol P450scc, the kcat of 20-hydroxyvitamin D2 is 1.99 mol/min/mol P450scc and the kcat of 17,20-dihydroxyvitamin D2 is 0.21 mol/min/mol P450scc [Nguyen 2009]; 0.1 s-1 for cholesterol (in the presence of 0.45% cyclodextrin) [Tuckey 2008b]; 0.123 s-1 for 20-hydroxyvitamin D3 (in the presence of 0.45% cyclodextrin) [Tuckey 2008b]; 0.248 s-1 for cholesterol (in the presence of 4.5% cyclodextrin) [Tuckey 2008b]; 0.328 s-1 for vitamin D3 (in the presence of 0.45% cyclodextrin) [Tuckey 2008b]; 1.6 s-1 for vitamin D3 (in the presence of 4.5% cyclodextrin) [Tuckey 2008b]
kcat/KM in Bos taurus: 0.212 mM-1 s-1 for cholesterol (in the presence of 4.5% cyclodextrin) [Tuckey 2008b]; 0.435 mM-1 s-1 for vitamin D3 (in the presence of 4.5% cyclodextrin) [Tuckey 2008b]; 1.83 mM-1 s-1 for 20-hydroxyvitamin D3 (in the presence of 0.45% cyclodextrin) [Tuckey 2008b]; 11.1 mM-1 s-1 for vitamin D3 (in the presence of 0.45% cyclodextrin) [Tuckey 2008b]; 11.17 mM-1 s-1 for cholesterol (in the presence of 0.45% cyclodextrin) [Tuckey 2008b]
Function in Bos taurus: metabolism (vitamin D2 metabolism occurs with lower efficiency than that observed for both cholesterol and D3 metabolism by P450scc) [Nguyen 2009]; physiological function (Escherichia coli membrane interacting peptides in CYP11A1 are from the putative F-G loop (residues 218-225) and the C-terminal portion of the G helix (residues 238-250)) [Pikuleva 2008]; the active site cavity in CYP11A1 represents a long curved tube that extends from the protein surface to the heme group, the site of catalysis. Shuttling of the sterol intermediates between the active site entrance and the heme group during the three-step reaction. Structural basis of the strict substrate specificity and high catalytic efficiency of the enzyme, overview [Mast 2011]; physiological function (the activity of P450scc is dependent upon electron delivery from NADPH-dependent adrenodoxin reductase (AdR), via adrenodoxin (Adx). The lipid membrane assists in the assembly of electron transport proteins and the activity of P450scc by providing a surface for the localized concentration of proteins. Using sequential deposition with P450scc first (to saturation), there is effectively no further binding of AdR or Adx. When premixing the three proteins, P450scc, Adx and AdR, all bind the membrane in a two-stage process) [Kubeil 2016]
Expression in Bos taurus: up-regulated (contents of soluble protein and carbohydrates in leaves and seeds of transgenic Nicotiana tabacum plants are essentially higher than the contents of these components in leaves and seeds of control plants) [Spivak 2009]; down-regulated (mRNA levels for CYP11A1 are significantly lower in subordinate follicles in comparison to dominant follicles and this effect is maintained following adjustment for follicle size) [Irving-Rodgers 2009]; up-regulated (CYP11A1 is elevated in dominant follicles. CYP11A1 mRNA levels are highly correlated with the focimatrix genes COL4A1, NID1 and -2 and HSPG2. Focimatrix may potentially regulate CYP11A1 expression, and the regulation of both may be important in follicular dominance) [Irving-Rodgers 2009]

Enzyme: EC 1.14.15.6: cholesterol monooxygenase (side-chain-cleaving).
Synonyms: C27-side chain cleavage enzyme, cholesterol 20-22-desmolase, cholesterol C20-22 desmolase, cholesterol C20-C22 lyase, cholesterol desmolase, cholesterol hydroxylase, cholesterol side chain cleavage cytochrome P450, cholesterol side chain cleavage enzyme, cholesterol side-chain cleavage cytochrome P450, cholesterol side-chain cleavage cytochrome P450 enzyme, cholesterol side-chain cleavage enzyme, cholesterol side-chain-cleaving enzyme, cholesterol side-cleaving enzyme, Cyp11a, CYP11A1, CYPXIA1, cytochrome P-450scc, cytochrome P450 11A1, cytochrome P450 cholesterol side chain cleavage, cytochrome P450 cholesterol side-chain cleavage, cytochrome P450 side chain cleavage enzyme, cytochrome P450-mediated cholesterol side-chain cleavage enzyme, cytochrome P450-mediated side-chain cleavage enzyme, cytochrome P450scc, desmolase, steroid 20-22, endoenzymes, cholesterol side-chain-cleaving, enzymes, cholesterol side-chain-cleaving, P450 11A1, P450 cholesterol side-chain cleavage enzyme, P450(scc), P450scc, steroid 20-22 desmolase, steroid 20-22-lyase
BRENDA pathways: androgen and estrogen metabolism
KEGG pathways: Steroid hormone biosynthesis
MetaCyc pathways: pregnenolone biosynthesis
Protein in Bos taurus: studied in [Hanukoglu 1980, Hanukoglu 1981a, Hanukoglu 1981b, Wang 1976, Nakajin 1979, Hume 1984, Shikita 1973a, Takemori 1975, Dhariwal 1989, Lambeth 1985, Nagahisa 1985, Kashiwagi 1980, Sheets 1983a, Sheets 1983b, Warne 1983, Shikita 1973b, Miao 1995, Schwarz 1996, Lepesheva 2000, Ahmed 2000, Tsujita 1993, Usanov 2002, Chiu 2008, Nguyen 2009, Tuckey 2008a]; studied in [Spivak 2009, Tuckey 2008b, Pikuleva 2008, Irving-Rodgers 2009]; enzyme incorporated into phosphatidylcholine vesicles [Headlam 2002]; fusion protein with adrenodoxin and/or adrenodoxin reductase [Nazarov 2003]; female [Rekawiecki 2005]; CYP11A1 (P00189) [Mast 2011, Kubeil 2016, Efimova 2017]

References:
[Hanukoglu 1980] Hanukoglu, I.; Jefcoate, C.R. Mitochondrial cytochrome P-450sec. Mechanism of electron transport by adrenodoxin (1980), J. Biol. Chem., 255, 3057-3061.
[Hanukoglu 1981a] Hanukoglu, I.; Spitsberg, V.; Bumpus, J.A.; Dus, K.M.; Jefcoate, C.R. Adrenal mitochondrial cytochrome P-450scc. Cholesterol and adrenodoxin interactions at equilibrium and during turnover (1981), J. Biol. Chem., 256, 4321-4328.
[Hanukoglu 1981b] Hanukoglu, I.; Privalle, C.T.; Jefcoate, C.R. Mechanisms of ionic activation of adrenal mitochondrial cytochromes P-450scc and P-45011beta (1981), J. Biol. Chem., 256, 4329-4335.
[Wang 1976] Wang, H.P.; Kimura, T. Purification and characterization of adrenal cortex mitochondrial cytochrome P-450 specific for cholesterol side chain cleavage activity (1976), J. Biol. Chem., 251, 6068-6074.
[Nakajin 1979] Nakajin, S.; Ishii, Y.; Shinoda, M. Binding of Triton X-100 to purified cytochrome P-450scc and enhancement of the cholesterol side chain cleavage activity (1979), Biochem. Biophys. Res. Commun., 87, 524-531.
[Hume 1984] Hume, R.; Kelly, R.W.; Taylor, P.L.; Boyd, G.S. The catalytic cycle of cytochrome P-450scc and intermediates in the conversion of cholesterol to pregnenolone (1984), Eur. J. Biochem., 140, 583-591.
[Shikita 1973a] Shikita, M.; Hall, P.F. Cytochrome P-450 from bovine adrenocortical mitochondria: an enzyme for the side chain cleavage of cholesterol. I. Purification and properties (1973), J. Biol. Chem., 248, 5598-5604.
[Takemori 1975] Takemori, S.; Sukara, K.; Hashimoto, K.; Hashimoto, M.; Sato, H.; Gomi, T.; Katagiri, M. Purification of cytochrome P-450 from bovine adrenocortical mitochondria by an aniline-Sepharose and the properties (1975), Biochem. Biophys. Res. Commun., 63, 588-593.
[Dhariwal 1989] Dhariwal, M.S.; Jefcoate, C.R. Cholesterol metabolism by purified cytochrome P-450scc is highly stimulated by octyl glucoside and stearic acid exclusively in large unilamellar phospholipid vesicles (1989), Biochemistry, 28, 8397-8402.
[Lambeth 1985] Lambeth, J.D.; Kriengsiri, S. Cytochrome P-450scc-adrenodoxin interactions. Ionic effects on binding, and regulation of cytochrome reduction by bound steroid substrates (1985), J. Biol. Chem., 260, 8810-8816.
[Nagahisa 1985] Nagahisa, A.; Foo, T.; Gut, M.; Orme-Johnson, W.H. Competitive inhibition of cytochrome P-450scc by (22R)- and (22S)-22-aminocholesterol. Side-chain stereochemical requirements for C-22 amine coordination to the active-site heme (1985), J. Biol. Chem., 260, 846-851.
[Kashiwagi 1980] Kashiwagi, K.; Dafeldecker, W.P.; Salhanick, H.A. Purification and characterization of mitochondrial cytochrome P-450 associated with cholesterol side chain cleavage from bovine corpus luteum (1980), J. Biol. Chem., 255, 2606-2611.
[Sheets 1983a] Sheets, J.J.; Vickery, L.E. Active site-directed inhibitors of cytochrome P-450scc. Structural and mechanistic implications of a side chain-substituted series of amino-steroids (1983), J. Biol. Chem., 258, 11446-11452.
[Sheets 1983b] Sheets, J.J.; Vickery, L.E. C-22-Substituted steroid derivatives as substrate analogues and inhibitors of cytochrome P-450scc (1983), J. Biol. Chem., 258, 1720-1725.
[Warne 1983] Warne, P.A.; Greenfield, N.J.; Lieberman, S. Modulation of the kinetics of cholesterol side-chain cleavage by an activator and by an inhibitor isolated from the cytosol of the cortex of bovine adrenals (1983), Proc. Natl. Acad. Sci. USA, 80, 1877-1881.
[Shikita 1973b] Shikita, M.; Hall, P.F. Cytochrome P-450 from bovine adrenocortical mitochondria: an enzyme for the side chain cleavage of cholesterol. II. Subunit structure (1973), J. Biol. Chem., 248, 5605-5609.
[Miao 1995] Miao, E.; Joardar, S.; Zuo, C.; Cloutier, N.J.; Nagahisa, A.; Byon, C.; Wilson, S.R.; Orme-Johnson, W.H. Cytochrome P-450scc-mediated oxidation of (20S)-22-thiacholesterol: Characterization of mechanism-based inhibition (1995), Biochemistry, 34, 8415-8421.
[Schwarz 1996] Schwarz, D.; Kisselev, P.; Wessel, R.; Jueptner, O.; Schmid, R.D. alpha-Branched 1,2-diacyl phosphatidylcholines as effectors of activity of cytochrome P450SCC (CYP11A1). Modeling the structure of the fatty acyl chain region of cardiolipin (1996), J. Biol. Chem., 271, 12840-12846.
[Lepesheva 2000] Lepesheva, G.I.; Azeva, T.N.; Strushkevich, N.V.; Gilep, A.A.; Usanov, S.A. Site-directed mutagenesis of cytochrome P450scc (CYP11A1). Effect of lysine residue substitution on its structural and functional properties (2000), Biochemistry (Moscow), 65, 1409-1418.
[Ahmed 2000] Ahmed, S. The use of the novel substrate-heme complex approach in the derivation of a representation of the active site of the enzyme cholesterol side chain cleavage (2000), Biochem. Biophys. Res. Commun., 274, 821-824.
[Tsujita 1993] Tsujita, M.; Ichikawa, Y. Substrate-binding region of cytochrome P-450scc (P-450 XIA1). Identification and primary structure of the cholesterol binding region in cytochrome P-450scc (1993), Biochim. Biophys. Acta, 1161, 124-130.
[Usanov 2002] Usanov, S.A.; Graham, S.E.; Lepesheva, G.I.; Azeva, T.N.; Strushkevich, N.V.; Gilep, A.A.; Estabrook, R.W.; Peterson, J. Probing the interaction of bovine cytochrome P450scc (CYP11A1) with adrenodoxin: evaluating site-directed mutations by molecular modeling (2002), Biochemistry, 41, 8310-8320.
[Headlam 2002] Headlam, M.J.; Tuckey, R.C. The effect of glycerol on cytochrome P450scc (CYP11A1) spin state, activity, and hydration (2002), Arch. Biochem. Biophys., 407, 95-102.
[Nazarov 2003] Nazarov, P.A.; Drutsa, V.L.; Miller, W.L.; Shkumatov, V.M.; Luzikov, V.N.; Novikova, L.A. Formation and functioning of fused cholesterol side-chain cleavage enzymes (2003), DNA Cell Biol., 22, 243-252.
[Rekawiecki 2005] Rekawiecki, R.; Nomik, M.; Kotwica, J. Stimulatory effect of LH, PGE2 and progesterone on StAR protein, cytochrome P450 cholesterol side chain cleavage and 3beta hydroxysteroid dehydrogenase gene expression in bovine luteal cells (2005), Prostaglandins other Lipid Mediat., 78, 169-184.
[Chiu 2008] Chiu, C.H.; Wei, H.W.; Wu, L.S. Generation and utilization of P450 cholesterol side-chain cleavage enzyme and 3beta-hydroxysteroid dehydrogenase antibodies for universal detection (2008), J. Immunoassay Immunochem., 29, 152-160.
[Nguyen 2009] Nguyen, M.N.; Slominski, A.; Li, W.; Ng, Y.R.; Tuckey, R.C. Metabolism of vitamin d2 to 17,20,24-trihydroxyvitamin d2 by cytochrome p450scc (CYP11A1) (2009), Drug Metab. Dispos., 37, 761-767.
[Tuckey 2008a] Tuckey, R.C.; Li, W.; Zjawiony, J.K.; Zmijewski, M.A.; Nguyen, M.N.; Sweatman, T.; Miller, D.; Slominski, A. Pathways and products for the metabolism of vitamin D3 by cytochrome P450scc (2008), FEBS J., 275, 2585-2596.
[Spivak 2009] Spivak, S.; Berdichevets, I.; Iarmolinskiǐ, D.; Maneshina, T.; Shpakovskiǐ, G.; Kartel, N. Construction and characteristics of transgenic tobacco Nicotiana tabacum L. plants expressing CYP11A1 cDNA encoding cytochrome P450scc (2009), Genetika, 45, 1217-1224.
[Tuckey 2008b] Tuckey, R.C.; Nguyen, M.N.; Slominski, A. Kinetics of vitamin D3 metabolism by cytochrome P450scc (CYP11A1) in phospholipid vesicles and cyclodextrin (2008), Int. J. Biochem. Cell Biol., 40, 2619-2626.
[Pikuleva 2008] Pikuleva, I.A.; Mast, N.; Liao, W.L.; Turko, I.V. Studies of membrane topology of mitochondrial cholesterol hydroxylases CYPs 27A1 and 11A1 (2008), Lipids, 43, 1127-1132.
[Irving-Rodgers 2009] Irving-Rodgers, H.F.; Harland, M.L.; Sullivan, T.R.; Rodgers, R.J. Studies of granulosa cell maturation in dominant and subordinate bovine follicles: novel extracellular matrix focimatrix is co-ordinately regulated with cholesterol side-chain cleavage CYP11A1 (2009), Reproduction, 137, 825-834.
[Mast 2011] Mast, N.; Annalora, A.; Lodowski, D.; Palczewski, K.; Stout, C.; Pikuleva, I. Structural basis for three-step sequential catalysis by the cholesterol side chain cleavage enzyme CYP11A1 (2011), J. Biol. Chem., 286, 5607-5613.
[Kubeil 2016] Kubeil, C.; Yeung, J.; Tuckey, R.; Rodgers, R.; Martin, L. Membrane-mediated protein-protein interactions of cholesterol side-chain cleavage cytochrome P450 with its associated electron transport proteins (2016), ChemPlusChem, 81, 995-1002 .
[Efimova 2017] Efimova, V.S.; Isaeva, L.V.; Makeeva, D.S.; Rubtsov, M.A.; Novikova, L.A. Expression of cholesterol hydroxylase/lyase system proteins in yeast S. cerevisiae cells as a self-processing polyprotein (2017), Mol. Biotechnol., 59, 394-406 .